elovl1b (ZFIN:ZDB-GENE-040426-2755)
GO-CAM causal activity model. Organism: Danio rerio.

Annotated activities:
- elovl1b acts causally upstream of or within swim bladder development [PMID 27078170]
- elovl1b acts causally upstream of or within kidney development [PMID 27078170]